Reaction: PMF [side 1] + putrescine [side 1] = PMF [side 2] + putrescine [side 2]
Mass and charge balanced. Transport between compartments.

The same reaction in each source database:
- BiGG: H+ [cytosol] + Putrescine [cytosol] = H+ [extracellular] + Putrescine [extracellular]
- BiGG: H+ [cytosol] + Putrescine [cytosol] = H+ [periplasm] + Putrescine [periplasm]
- BiGG: H+ [mitochondrion] + Putrescine [mitochondrion] = H+ [cytosol] + Putrescine [cytosol]
- MetaCyc: H+ [outside] + putrescine [outside] <=> H+ [inside] + putrescine [inside]
- Rhea: putrescine(in) + H(+)(in) = putrescine(out) + H(+)(out)
- ModelSEED: H+ [outside] + Putrescine [outside] = H+ [inside] + Putrescine [inside]
- ModelSEED: H+ [inside] + Putrescine [inside] = H+ [outside] + Putrescine [outside]
- VMH: h [extracellular] + Putrescine [extracellular] => h [cytosol] + Putrescine [cytosol]
- VMH: h [periplasm] + Putrescine [periplasm] => h [cytosol] + Putrescine [cytosol]

Names: Putrescine transport in via proton symport, reversible; Putrescine transport in via proton symport; Putrecine:proton symporter (irreversible), mitochondria; putrescine:proton symport; Transport of putrescine, extracellular; TRANS-RXN-69.cp; Transport of putrescine; U171; putrecine:proton symporter (irreversible); putrescine transport in via proton symport; putrescine transport in via proton symport, reversible; putrecine:proton symporter (irreversible), mitochondria; R_PTRCtmi

Source identifiers: BiGG PTRCt2, BiGG PTRCt2pp, BiGG PTRCtmi, MetaCyc TRANS-RXN-69, Rhea 28891, ModelSEED rxn05687, ModelSEED rxn09215, ModelSEED rxn34528, VMH PTRCt2, VMH PTRCt2pp, VMH PTRCt2r, VMH PTRCt2rpp
MetaNetX MNXR103340
